DEGs in RPE cells of ATP-producing pathways
Genes Involved in Energy Metabolism Are Differentially Expressed During the Day–Night Cycle in Murine Retinal Pigment Epithelium. Elja M. M. Louer, et al. Invest Ophthalmol Vis Sci. 2020 May;61(5):49. PMC7405837, F4

DEGs in RPE cells of ATP-producing pathways. Shown are the detailed WikiPathways of the protein (complexes) involved in the mitochondrial ETC (A) and glycolysis (B). Genes differentially expressed over time are indicated with colors, with an intensity scale of the standardized expression values ranging from low expression (dark blue) to high expression (dark red). ZT points are ranked from left to right for each DEG, the most left color corresponding to ZT0 and the most right color corresponding to ZT19. Links to other pathways are indicated by the name of the pathway with a cross.

Possible Homo sapiens genes, matched automatically to the figure's text: SDHA, SDHD, AIP, NDUFA3, NDUFA1, ATPLS, COX11, PDK1, PDK2, PDHA2, PDK3, PDK4, ACO2, IDH3B, IDH3G, IDH2, OGDH, SUCLA2
Possible Mus musculus genes, matched automatically to the figure's text: Sic, Sdha, Sdhd, alp, Aip, Ndufa3, Ndufa1, cab, Gm2053, Surf, Cox11, Pdk1, Pdk2, Pdha2, Pdk3, Pdk4, Dlat, Aco2, Fh1, Idh3b, Idh3g, Idh2, Ogdh, Sucla2
